JNK group
Mus musculus, Phospho.ELM

Substrates and sites (1):
- Shc1 (src homology 2 domain-containing transforming protein C1): S36 SGSTPPEELPSPSASSLGPIL; PMID 11602589
